Curated chemical-gene interactions, Comparative Toxicogenomics Database
Organism: Danio rerio

The compound results in increased expression of mRNA:
- amy2a, cdkn1a, coro7, cpa5, ctrb.1, eef1a1l2, ela2l, ela3l, fkbp5, mir133b, mir135b, mir190b, mir214a, mmp9, mpx, prss1, rfx3 (PMID 30239974)

The compound results in decreased expression of mRNA:
- dao.1, dbpb, he1.1, irg1l, macroh2a2, mir133c, mir190b, mir214a, nr1d1, rlbp1b (PMID 30239974)

The compound affects the expression of mRNA:
- cyp1a (PMID 30239974)

Effects on cell and tissue processes:
- the compound results in increased cell death, in Liver, Cell Line (PMID 31442592)
- the compound results in decreased embryonic caudal fin morphogenesis, in Embryo, Nonmammalian, Animal Fins (PMID 30239974)
- the compound results in decreased exocrine pancreas development, in Embryo, Nonmammalian (PMID 30239974)
- the compound results in decreased lipid homeostasis, in Embryo, Nonmammalian (PMID 30239974)
- the compound results in decreased swim bladder inflation, in Embryo, Nonmammalian (PMID 30239974)

Compound: perfluorobutanesulfonic acid (MeSH C539348)
